Organism: Homo sapiens

Steps, following the curated links (steps without a link are placed after those that make their inputs):

Step 1. PI4P is phosphorylated to PI(4,5)P2 by PIP5K1A-C at the plasma membrane
Inputs: PI4P [plasma membrane] + ATP [cytosol]
Outputs: ADP [cytosol] + PIP2 [plasma membrane]
Catalyst: PIP5K1A-C [cytosol], 1-phosphatidylinositol-4-phosphate 5-kinase activity (EC 2.7.1.68)
At the plasma membrane, phosphatidylinositol-4-phosphate 5-kinase type-1 alpha (PIP5K1A), beta (PIP5K1B), and gamma (PIP5K1C) phosphorylate phosphatidylinositol 4-phosphate (PI4P) to produce phosphatidylinositol 4,5-bisphosphate (PI(4,5)P2).
The following lists the above proteins with their corresponding literature references: PIP5K1A (Halstead et al. 2006, Zhang et al. 1997), PIP5K1B (Zhang et al. 1997), and PIP5K1C (Di Paolo et al. 2002).
This reaction is of particular interest because its regulation by small GTPases of the RHO and ARF families, not yet annotated here, ties the process of phosphatidylinositol phosphate biosynthesis to regulation of the actin cytoskeleton and vesicular trafficking, and hence to diverse aspects of cell motility and signalling (Oude Weernink et al. 2004, 2007).
Where:
  PI4P = 1-phosphatidyl-1D-myo-inositol 4-phosphate
  PIP2 = 1-phosphatidyl-1D-myo-inositol 4,5-bisphosphate(5-)
  PIP5K1A-C = any of PIP5K1A, PIP5K1B, PIP5K1C
PMID: 15464023, 17245604, 9211928, 16979564, 12422219
Follows, from another pathway: PI4P transports from the Golgi membrane to the plasma membrane; PI(4,5)P2 is dephosphorylated to PI4P by SYNJ/INPP5[1] at the plasma membrane; PI(3,4)P2 is dephosphorylated to PI4P by PTEN at the plasma membrane; PI is phosphorylated to PI4P by PI4K2A/B at the plasma membrane
Leads to: step 3
Leads on, in another pathway, to: MAL binds PIP2-rich regions in the plasma membrane; PI(4,5)P2 is dephosphorylated to PI4P by SYNJ/INPP5[1] at the plasma membrane; PI(4,5)P2 is hydrolysed to I(1,4,5)P3 and DAG by cytosolic PLC[2] at the plasma membrane; PI(4,5)P2, PI(3,4)P2 and PI(3,4,5)P3 are dephosphorylated to PI5P, PI3P and PI(3,4)P by INPP5F at the endosome membrane; PI(4,5)P2 is phosphorylated to PI(3,4,5)P3 by PIK3C[1] at the plasma membrane; PI(4,5)P2 is hydrolysed to I(1,4,5)P3 and DAG by tethered PLC[1] at the plasma membrane

Step 2. PI5P is phosphorylated to PI(4,5)P2 by PIP4K2 dimers at the plasma membrane
Inputs: PI5P [plasma membrane] + ATP [cytosol]
Outputs: ADP [cytosol] + PIP2 [plasma membrane]
Catalyst: PIP4K2 dimers [cytosol], 1-phosphatidylinositol-5-phosphate 4-kinase activity (EC 2.7.1.149)
At the plasma membrane, phosphatidylinositol-5-phosphate 4-kinase type-2 alpha (PIP4K2A), beta (PIP4K2B) and gamma (PIP4K2C) homodimers and heterodimers (Clarke et al. 2010, Clarke and Irvine 2013, Clarke et al. 2015) phosphorylate phosphatidylinositol 5-phosphate (PI5P) to phosphatidylinositol 4,5-bisphosphate (PI(4,5)P2).
The following lists the above proteins with their corresponding literature references: PIP4K2A (Rameh et al. 1997, Clarke et al. 2008, Clarke and Irvine 2013), PIP4K2B (Rameh et al. 1997, Clarke and Irvine 2013) and PIP4K2C (Clarke and Irvine 2013, Clarke et al. 2015).
Where:
  PI5P = 1-phosphatidyl-1D-myo-inositol 5-phosphate(3-)
  PIP4K2 dimers = any of PIP4K2A:PIP4K2A, PIP4K2A:PIP4K2B, PIP4K2B:PIP4K2B, PIP4K2A:PIP4K2C, PIP4K2C:PIP4K2C, PIP4K2B:PIP4K2C
  PIP4K2A:PIP4K2A = complex of 2 PIP4K2A
  PIP4K2A:PIP4K2B = complex of PIP4K2A, PIP4K2B
  PIP4K2B:PIP4K2B = complex of 2 PIP4K2B
  PIP4K2A:PIP4K2C = complex of PIP4K2C, PIP4K2A
  PIP4K2C:PIP4K2C = complex of 2 PIP4K2C
  PIP4K2B:PIP4K2C = complex of PIP4K2B, PIP4K2C
PMID: 19896968, 25495341, 18753295, 9367159, 23758345
Follows, from another pathway: PI is phosphorylated to PI5P by PIP5K1A/B at the plasma membrane; PI(3,5)P2 is dephosphorylated to PI5P by SYNJ/MTMs at the plasma membrane
Leads to: step 3
Leads on, in another pathway, to: PI(4,5)P2 is dephosphorylated to PI4P by SYNJ/INPP5[1] at the plasma membrane; PI(4,5)P2 is hydrolysed to I(1,4,5)P3 and DAG by cytosolic PLC[2] at the plasma membrane; PI(4,5)P2, PI(3,4)P2 and PI(3,4,5)P3 are dephosphorylated to PI5P, PI3P and PI(3,4)P by INPP5F at the endosome membrane; PI(4,5)P2 is phosphorylated to PI(3,4,5)P3 by PIK3C[1] at the plasma membrane; PI(4,5)P2 is hydrolysed to I(1,4,5)P3 and DAG by tethered PLC[1] at the plasma membrane

Step 3. PI3K phosphorylates PIP2 to PIP3
Inputs: PIP2 [plasma membrane] + ATP [cytosol]
Outputs: PIP3 [plasma membrane] + ADP [cytosol]
Catalyst: Activator:PI3K [plasma membrane], 1-phosphatidylinositol-4,5-bisphosphate 3-kinase activity (EC 2.7.1.153)
Positive regulators: IL33:IL1RL1:IL1RAP-1:MYD88 dimer:IRAK1,IRAK4,TRAF6 [plasma membrane]
A number of different extracellular signals converge on PI3K activation. PI3K can be activated downstream of receptor tyrosine kinases (RTKs) such as FGFR (Ong et al. 2001, Eswarakumar et al. 2005), KIT (Chian et al. 2001, Ronnstrand 2004, Reber et al. 2006), PDGF (Coughlin et al. 1989, Fantl et al. 1992, Heldin et al. 1998), insulin receptor IGF1R (Hadari et al. 1992, Kooijman et al. 1995), and EGFR and its family members (Rodrigues et al. 2000, Jackson et al. 2004, Kainulainen et al. 2000, Junttila et al. 2009). Other proteins, such as CD28 (Pages et al. 1996, Koyasu 2003, Kane and Weiss, 2003) and TRAT1 (Bruyns et al. 1998, Koyasu 2003, Kolsch et al. 2006), can also trigger PI3K activity.
In unstimulated cells, PI3K class IA exists as an inactive heterodimer of a p85 regulatory subunit (encoded by PIK3R1, PIK3R2 or PIK3R3) and a p110 catalytic subunit (encoded by PIK3CA, PIK3CB or PIK3CD). Binding of the iSH2 domain of the p85 regulatory subunit to the ABD and C2 domains of the p110 catalytic subunit both stabilizes p110 and inhibits its catalytic activity. This inhibition is relieved when the SH2 domains of p85 bind phosphorylated tyrosines on activated RTKs or their adaptor proteins. Binding to membrane-associated receptors brings activated PI3K in proximity to its membrane-localized substrate, PIP2 (Mandelker et al. 2009, Burke et al. 2011).
Where:
  PIP3 = 1-phosphatidyl-1D-myo-inositol 3,4,5-trisphosphate(7-)
  Activator:PI3K = any of PI3K:p-KIT:sSCF dimer:p-KIT, CD28:PI3K, PDGF:Phospho-PDGF receptor dimer:PI3K, PI3K bound to TRAT, Phospho-IRS1/2:PI3K(p85:p110), PI3K:GRB2:GAB1:P-ERBB2:P-EGFR, NRG1/2:p-ERBB3:p-ERBB2:PI3K, NRGs/EGFLs:p-ERBB4cyt1:p-ERBB2:PI3K, PI3K:p-ERBB4cyt1, EGF-like ligands:p-6Y-EGFR:GRB2:p-5Y-GAB1:PI3K, CD19 Signalosome, BCAP Signalosome, ICOS:PI3K, Activated FGFR1:p-FRS2:GRB2:GAB1:PI3K, Activated FGFR2:p-FRS2:GRB2:GAB1:PI3K, Activated FGFR3:p-FRS2:GRB2:GAB1:PI3K, Activated FGFR4:p-FRS2:GRB2:GAB1:PI3K, Activated FGFR1:p-FRS2:p-PTPN11:GRB2:GAB1:PI3K, Activated FGFR2:p-FRS2:p-PTPN11:GRB2:GAB1:PI3K, Activated FGFR3:p-FRS2:p-PTPN11:GRB2:GAB1:PI3K, HGF:p-4Y-MET:p-5Y-GAB1, HGF:p-4Y-MET:GRB2-1:p-5Y-GAB1:PI3K, ESRs:STRN:ESTG:MyrG-pY419 SRC:PI3K alpha, RAC1:GTP,RAC2:GTP,RHOG:GTP:PI3K alpha, Active FLT3:GRB2:p-Y GAB2:PI3K, BDNF,NTF4:p-5Y-NTRK2:GRB2:GAB1:PIK3CA:PIK3R1, NTF3:p-5Y-NTRK3 homodimer:PI3K
  PI3K:p-KIT:sSCF dimer:p-KIT = complex of p-KIT complex, PI3K alpha
  p-KIT complex = complex of 2 p-7Y-KIT, sSCF dimer
  p-7Y-KIT: with O4'-phospho-L-tyrosine at 568, O4'-phospho-L-tyrosine at 570, O4'-phospho-L-tyrosine at 703, O4'-phospho-L-tyrosine at 721, O4'-phospho-L-tyrosine at 730, O4'-phospho-L-tyrosine at 823, O4'-phospho-L-tyrosine at 936
  sSCF dimer = complex of 2 sSCF (KITLG)
  PI3K alpha = complex of PIK3CA, PI3K-regulatory subunits
  PI3K-regulatory subunits = any of PIK3R1, PIK3R2, PIK3R3
  CD28:PI3K = complex of phospho CD28:B7-1/B7-2, Class 1A PI3Ks
  phospho CD28:B7-1/B7-2 = complex of Phospho CD28 homodimer, B7-1 homodimer/ B7-2, 2 FYN,LCK
  Phospho CD28 homodimer = complex of 2 p-Y191-CD28
  p-Y191-CD28: with O4'-phospho-L-tyrosine at 191
  B7-1 homodimer/ B7-2 = any of CD80 dimer, CD86
  CD80 dimer = complex of 2 CD80
  FYN,LCK = any of Fyn, LCK
  Class 1A PI3Ks = any of PI3K gamma, PI3K delta, PI3K alpha, PI3K beta
  PI3K gamma = complex of PIK3CG, PI3-kinase gamma, regulatory subunit
  PI3-kinase gamma, regulatory subunit = any of PIK3R5, PIK3R6
  PI3K delta = complex of PI3K-regulatory subunits, PIK3CD
  PI3K beta = complex of PI3K-regulatory subunits, PIK3CB
  PDGF:Phospho-PDGF receptor dimer:PI3K = complex of PI3K, PDGF:Phospho-PDGF receptor dimer
  PI3K = complex of PI3K-catalytic subunit, PI3K-regulatory subunit
  PI3K-catalytic subunit = any of PIK3CA, PIK3CB
  PI3K-regulatory subunit = any of PIK3R1, PIK3R2
  PDGF:Phospho-PDGF receptor dimer = complex of Phospho- PDGF receptor dimer, Active PDGF dimers (AA, AB, BB)
  Phospho- PDGF receptor dimer = any of Phospho-alpha receptor homodimer, Phospho-alpha-Phospho-beta receptor heterodimer, Phospho-beta receptor homodimer
  Phospho-alpha receptor homodimer = complex of 2 p-11Y-PDGFRA
  p-11Y-PDGFRA: with O4'-phospho-L-tyrosine at 1018, O4'-phospho-L-tyrosine at 572, O4'-phospho-L-tyrosine at 574, O4'-phospho-L-tyrosine at 720, O4'-phospho-L-tyrosine at 731, O4'-phospho-L-tyrosine at 742, O4'-phospho-L-tyrosine at 754, O4'-phospho-L-tyrosine at 762, O4'-phospho-L-tyrosine at 768, O4'-phospho-L-tyrosine at 988, O4'-phospho-L-tyrosine at 849
  Phospho-alpha-Phospho-beta receptor heterodimer = complex of p-11Y-PDGFRA, p-12Y-PDGFRB
  p-12Y-PDGFRB: with O4'-phospho-L-tyrosine at 1009, O4'-phospho-L-tyrosine at 1021, O4'-phospho-L-tyrosine at 579, O4'-phospho-L-tyrosine at 581, O4'-phospho-L-tyrosine at 716, O4'-phospho-L-tyrosine at 740, O4'-phospho-L-tyrosine at 751, O4'-phospho-L-tyrosine at 763, O4'-phospho-L-tyrosine at 771, O4'-phospho-L-tyrosine at 775, O4'-phospho-L-tyrosine at 778, O4'-phospho-L-tyrosine at 857
  Phospho-beta receptor homodimer = complex of 2 p-12Y-PDGFRB
  Active PDGF dimers (AA, AB, BB) = any of active PDGF-AA dimer, active PDGF-BB dimer, PDGF A/B heterodimer
  active PDGF-AA dimer = complex of 2 Active platelet-derived growth factor A chain isoforms
  Active platelet-derived growth factor A chain isoforms = any of PDGFA-1, PDGFA-2
  active PDGF-BB dimer = complex of 2 Processed PDGF-B
  Processed PDGF-B = any of PDGFB (82-190), PDGFB(82-241)
  PDGF A/B heterodimer = complex of PDGFA-2, PDGFB (82-190)
  PI3K bound to TRAT = complex of PI3K, p-Y63,Y79,Y110-TRAT1
  p-Y63,Y79,Y110-TRAT1: with O4'-phospho-L-tyrosine at 63, O4'-phospho-L-tyrosine at 79, O4'-phospho-L-tyrosine at 110
  Phospho-IRS1/2:PI3K(p85:p110) = complex of PI3K, Phospho-IRS1/2 (by TRKA)
  Phospho-IRS1/2 (by TRKA) = any of p-Y-IRS1, p-IRS2
  p-Y-IRS1: with O4'-phospho-L-tyrosine
  p-IRS2: with O4'-phospho-L-tyrosine
  PI3K:GRB2:GAB1:P-ERBB2:P-EGFR = complex of PI3Kp85:GRB2:GAB1:P-ERBB2:P-EGFR, PIK3CA
  PI3Kp85:GRB2:GAB1:P-ERBB2:P-EGFR = complex of EGF:p-EGFR:p-ERBB2:GRB2:GAB1, PIK3R1
  EGF:p-EGFR:p-ERBB2:GRB2:GAB1 = complex of GRB2:GAB1, Phosphorylated ERBB2:EGFR heterodimers
  GRB2:GAB1 = complex of GAB1, GRB2-1
  Phosphorylated ERBB2:EGFR heterodimers = any of EGF:p-6Y-EGFR:p-6Y,Y1112-ERBB2, EGF:p-6Y-EGFR:p-7Y,Y1112-ERBB2
  EGF:p-6Y-EGFR:p-6Y,Y1112-ERBB2 = complex of EGF:p-6Y-EGFR, p-6Y,Y1112-ERBB2
  EGF:p-6Y-EGFR = complex of p-6Y-EGFR, EGF
  p-6Y-EGFR: with O4'-phospho-L-tyrosine at 1016, O4'-phospho-L-tyrosine at 1069, O4'-phospho-L-tyrosine at 1092, O4'-phospho-L-tyrosine at 1110, O4'-phospho-L-tyrosine at 1172, O4'-phospho-L-tyrosine at 1197
  p-6Y,Y1112-ERBB2: with O4'-phospho-L-tyrosine at 1023, O4'-phospho-L-tyrosine at 1112, O4'-phospho-L-tyrosine at 1139, O4'-phospho-L-tyrosine at 1196, O4'-phospho-L-tyrosine at 1221, O4'-phospho-L-tyrosine at 1222, O4'-phospho-L-tyrosine at 1248
  EGF:p-6Y-EGFR:p-7Y,Y1112-ERBB2 = complex of EGF:p-6Y-EGFR, p-7Y,Y1112-ERBB2
  p-7Y,Y1112-ERBB2: with O4'-phospho-L-tyrosine at 1023, O4'-phospho-L-tyrosine at 1112, O4'-phospho-L-tyrosine at 1139, O4'-phospho-L-tyrosine at 1196, O4'-phospho-L-tyrosine at 1221, O4'-phospho-L-tyrosine at 1222, O4'-phospho-L-tyrosine at 1248, O4'-phospho-L-tyrosine at 877
  NRG1/2:p-ERBB3:p-ERBB2:PI3K = complex of NRG1/2:p-ERBB3:p-ERBB2:PIK3R1, PIK3CA
  NRG1/2:p-ERBB3:p-ERBB2:PIK3R1 = complex of Phosphorylated ERBB2:ERBB3 heterodimers, PIK3R1
  Phosphorylated ERBB2:ERBB3 heterodimers = any of NRG1/2:p-10Y-ERBB3:p-Y-ERBB2, NRG1/2:p-10Y-ERBB3:p-Y,877-ERBB2
  NRG1/2:p-10Y-ERBB3:p-Y-ERBB2 = complex of p-Y-ERBB2, NRG1/2:p-10Y-ERBB3
  p-Y-ERBB2: with O4'-phospho-L-tyrosine
  NRG1/2:p-10Y-ERBB3 = complex of NRG1/2, p-ERBB3
  NRG1/2 = any of NRG2, NRG1
  NRG1 = any of NRG1, NRG1-10
  p-ERBB3: with O4'-phospho-L-tyrosine at 1328, O4'-phospho-L-tyrosine at 1054, O4'-phospho-L-tyrosine at 1197, O4'-phospho-L-tyrosine at 1199, O4'-phospho-L-tyrosine at 1222, O4'-phospho-L-tyrosine at 1224, O4'-phospho-L-tyrosine at 1260, O4'-phospho-L-tyrosine at 1262, O4'-phospho-L-tyrosine at 1276, O4'-phospho-L-tyrosine at 1289
  NRG1/2:p-10Y-ERBB3:p-Y,877-ERBB2 = complex of NRG1/2:p-10Y-ERBB3, p-Y,Y877-ERBB2
  p-Y,Y877-ERBB2: with O4'-phospho-L-tyrosine, O4'-phospho-L-tyrosine at 877
  NRGs/EGFLs:p-ERBB4cyt1:p-ERBB2:PI3K = complex of Phosphorylated ERBB2:ERBB4cyt1 heterodimers, PIK3CA:PIK3R1
  Phosphorylated ERBB2:ERBB4cyt1 heterodimers = any of NRGs/EGFLs:p-ERBB4cyt1:p-6Y-ERBB2, NRGs/EGFLs:p-ERBB4cyt1:p-7Y-ERBB2
  NRGs/EGFLs:p-ERBB4cyt1:p-6Y-ERBB2 = complex of NRGs/EGF-like ligands:p-ERBB4cyt1, p-6Y-ERBB2
  NRGs/EGF-like ligands:p-ERBB4cyt1 = complex of p-ERBB4cyt1, NRGs/EGF-like ligands
  p-ERBB4cyt1 = any of p-ERBB4 JM-A CYT-1, p-ERBB4 JM-B CYT-1
  p-ERBB4 JM-A CYT-1: with O4'-phospho-L-tyrosine at 1056, O4'-phospho-L-tyrosine at 1188, O4'-phospho-L-tyrosine at 1242
  p-ERBB4 JM-B CYT-1: with O4'-phospho-L-tyrosine at 1046, O4'-phospho-L-tyrosine at 1178, O4'-phospho-L-tyrosine at 1232
  NRGs/EGF-like ligands = any of EGF-like growth factors, NRG1/2/3/4
  EGF-like growth factors = any of BTC(32-111), EREG(63-108), HBEGF(63-148)
  NRG1/2/3/4 = any of NRG1, NRG4, NRG2, NRG3
  p-6Y-ERBB2: with O4'-phospho-L-tyrosine at 1023, O4'-phospho-L-tyrosine at 1139, O4'-phospho-L-tyrosine at 1196, O4'-phospho-L-tyrosine at 1221, O4'-phospho-L-tyrosine at 1222, O4'-phospho-L-tyrosine at 1248
  NRGs/EGFLs:p-ERBB4cyt1:p-7Y-ERBB2 = complex of NRGs/EGF-like ligands:p-ERBB4cyt1, p-7Y-ERBB2
  p-7Y-ERBB2: with O4'-phospho-L-tyrosine at 1023, O4'-phospho-L-tyrosine at 1139, O4'-phospho-L-tyrosine at 1196, O4'-phospho-L-tyrosine at 1221, O4'-phospho-L-tyrosine at 1222, O4'-phospho-L-tyrosine at 1248, O4'-phospho-L-tyrosine at 877
  PIK3CA:PIK3R1 = complex of PIK3CA, PIK3R1
  PI3K:p-ERBB4cyt1 = complex of p-ERBB4cyt1 homodimers, PIK3CA:PIK3R1
  p-ERBB4cyt1 homodimers = any of p-ERBB4jmAcyt1, p-ERBB4jmBcyt1
  p-ERBB4jmAcyt1 = complex of 2 NRGs/EGF-like ligands:P-ERBB4jmAcyt1
  NRGs/EGF-like ligands:P-ERBB4jmAcyt1 = complex of NRGs/EGF-like ligands, p-ERBB4 JM-A CYT-1
  p-ERBB4jmBcyt1 = complex of 2 NRGs/EGF-like ligands:P-ERBB4jmBcyt1
  NRGs/EGF-like ligands:P-ERBB4jmBcyt1 = complex of NRGs/EGF-like ligands, p-ERBB4 JM-B CYT-1
  EGF-like ligands:p-6Y-EGFR:GRB2:p-5Y-GAB1:PI3K = complex of GRB2:Phospho GAB1-EGF-Phospho-EGFR dimer, PIK3CA:PIK3R1
  GRB2:Phospho GAB1-EGF-Phospho-EGFR dimer = complex of GRB2:p-5Y-GAB1,GRB2:p-5Y-GAB1:PIP3, EGF-like ligands:p-6Y EGFR dimer
  GRB2:p-5Y-GAB1,GRB2:p-5Y-GAB1:PIP3 = any of GRB2:Phospho-GAB1, GRB2:p-5Y-GAB1:PIP3
  GRB2:Phospho-GAB1 = complex of GRB2-1, p-5Y-GAB1
  p-5Y-GAB1: with O4'-phospho-L-tyrosine at 627, O4'-phospho-L-tyrosine at 659, O4'-phospho-L-tyrosine at 447, O4'-phospho-L-tyrosine at 472, O4'-phospho-L-tyrosine at 589
  GRB2:p-5Y-GAB1:PIP3 = complex of PIP3, GRB2:Phospho-GAB1
  EGF-like ligands:p-6Y EGFR dimer = complex of 2 EGF-like ligands, 2 p-6Y-EGFR
  EGF-like ligands = any of EGF, TGFA(40-89), AREG(101-187), EPGN(23-154), BTC(32-111), EREG(63-108), HBEGF(63-148)
  CD19 Signalosome = complex of VAV1, GRB2-1, PI3K p85:p110, p-6Y-CD19
  PI3K p85:p110 = complex of PIK3CD, PIK3R1
  p-6Y-CD19: with O4'-phospho-L-tyrosine at 348, O4'-phospho-L-tyrosine at 378, O4'-phospho-L-tyrosine at 409, O4'-phospho-L-tyrosine at 439, O4'-phospho-L-tyrosine at 500, O4'-phospho-L-tyrosine at 531
  BCAP Signalosome = complex of p-4Y-PIK3AP1, PI3K p85:p110
  p-4Y-PIK3AP1: with O4'-phospho-L-tyrosine at 263, O4'-phospho-L-tyrosine at 419, O4'-phospho-L-tyrosine at 444, O4'-phospho-L-tyrosine at 459
  ICOS:PI3K = complex of p-Y180-ICOS, Class 1A PI3Ks
  p-Y180-ICOS: with O4'-phospho-L-tyrosine at 180
  Activated FGFR1:p-FRS2:GRB2:GAB1:PI3K = complex of Activated FGFR1:p-FRS2:GRB2:GAB1:PIK3R1, PIK3CA
  Activated FGFR1:p-FRS2:GRB2:GAB1:PIK3R1 = complex of GRB2:GAB1:PIK3R1, Activated FGFR1:p-FRS2
  GRB2:GAB1:PIK3R1 = complex of GRB2:GAB1, PIK3R1
  Activated FGFR1:p-FRS2 = complex of Activated FGFR1, p-6Y-FRS2(1-508)
  Activated FGFR1 = any of Activated FGFR1b homodimer, Activated FGFR1c homodimer, Activated FGFR1c bound to FGF23:Klotho
  Activated FGFR1b homodimer = complex of HS, p-8Y-FGFR1b dimer, 2 FGFR1b-binding FGFs
  HS = heparan sulfate
  p-8Y-FGFR1b dimer = complex of 2 p-8Y-FGFR1b
  p-8Y-FGFR1b: with O4'-phospho-L-tyrosine at 463, O4'-phospho-L-tyrosine at 583, O4'-phospho-L-tyrosine at 585, O4'-phospho-L-tyrosine at 653, O4'-phospho-L-tyrosine at 654, O4'-phospho-L-tyrosine at 730, O4'-phospho-L-tyrosine at 766, O4'-phospho-L-tyrosine at 776
  FGFR1b-binding FGFs = any of FGF1, FGF2(143-288), FGF3, FGF10, FGF22
  Activated FGFR1c homodimer = complex of 2 FGFR1c-binding FGFs, HS, 2 p-8Y-FGFR1c
  FGFR1c-binding FGFs = any of FGF1, FGF2(143-288), FGF4, FGF5-1, FGF6, FGF8-1, FGF9, FGF17-1, FGF20, GalNAc-T178-FGF23(25-251)
  GalNAc-T178-FGF23(25-251): with O-(N-acetylamino)galactosyl-L-threonine at 178
  p-8Y-FGFR1c: with O4'-phospho-L-tyrosine at 463, O4'-phospho-L-tyrosine at 583, O4'-phospho-L-tyrosine at 585, O4'-phospho-L-tyrosine at 653, O4'-phospho-L-tyrosine at 654, O4'-phospho-L-tyrosine at 730, O4'-phospho-L-tyrosine at 766, O4'-phospho-L-tyrosine at 776
  Activated FGFR1c bound to FGF23:Klotho = complex of 2 Klotho bound to FGF23, HS, 2 p-8Y-FGFR1c
  Klotho bound to FGF23 = complex of FGF23(25-251), Klotho homodimer
  Klotho homodimer = complex of 2 Klotho
  Klotho = any of Membrane-bound Klotho homodimer, Secreted Klotho homodimer
  Membrane-bound Klotho homodimer = complex of 2 KL-1
  Secreted Klotho homodimer = complex of 2 KL-2
  p-6Y-FRS2(1-508): with O4'-phospho-L-tyrosine at 436, O4'-phospho-L-tyrosine at 196, O4'-phospho-L-tyrosine at 306, O4'-phospho-L-tyrosine at 349, O4'-phospho-L-tyrosine at 392, O4'-phospho-L-tyrosine at 471
  Activated FGFR2:p-FRS2:GRB2:GAB1:PI3K = complex of PIK3CA, Activated FGFR2:p-FRS2:GRB2:GAB1:PIK3R1
  Activated FGFR2:p-FRS2:GRB2:GAB1:PIK3R1 = complex of Activated FGFR2:p-FRS2, GRB2:GAB1:PIK3R1
  Activated FGFR2:p-FRS2 = complex of p-6Y-FRS2(1-508), Activated FGFR2
  Activated FGFR2 = any of Activated FGFR2b homodimer bound to FGF, Activated FGFR2c homodimer bound to FGF
  Activated FGFR2b homodimer bound to FGF = any of Activated FGFR2b long homodimer, Activated FGFR2b short homodimer bound to FGF
  Activated FGFR2b long homodimer = complex of 2 p-8Y-FGFR2-3, 2 FGFR2b-binding FGFs, HS
  p-8Y-FGFR2-3: with O4'-phospho-L-tyrosine at 467, O4'-phospho-L-tyrosine at 587, O4'-phospho-L-tyrosine at 589, O4'-phospho-L-tyrosine at 657, O4'-phospho-L-tyrosine at 658, O4'-phospho-L-tyrosine at 734, O4'-phospho-L-tyrosine at 770, O4'-phospho-L-tyrosine at 780
  FGFR2b-binding FGFs = any of FGF1, FGF3, FGF7, FGF10, FGF22
  Activated FGFR2b short homodimer bound to FGF = complex of 2 FGFR2b-binding FGFs, 2 p-8Y-FGFR2-18, HS
  p-8Y-FGFR2-18: with O4'-phospho-L-tyrosine at 465, O4'-phospho-L-tyrosine at 585, O4'-phospho-L-tyrosine at 587, O4'-phospho-L-tyrosine at 655, O4'-phospho-L-tyrosine at 656, O4'-phospho-L-tyrosine at 732, O4'-phospho-L-tyrosine at 768, O4'-phospho-L-tyrosine at 777
  Activated FGFR2c homodimer bound to FGF = any of Activated FGFR2c long homodimer, Activated FGFR2c short homodimer bound to FGF
  Activated FGFR2c long homodimer = complex of 2 p-8Y-FGFR2c long, HS, 2 FGFR2c-binding FGFs
  p-8Y-FGFR2c long: with O4'-phospho-L-tyrosine at 466, O4'-phospho-L-tyrosine at 586, O4'-phospho-L-tyrosine at 588, O4'-phospho-L-tyrosine at 656, O4'-phospho-L-tyrosine at 657, O4'-phospho-L-tyrosine at 733, O4'-phospho-L-tyrosine at 769, O4'-phospho-L-tyrosine at 779
  FGFR2c-binding FGFs = any of FGF1, FGF2(143-288), FGF4, FGF5-1, FGF6, FGF8-1, FGF9, FGF16, FGF17-1, FGF18, FGF20, GalNAc-T178-FGF23(25-251)
  Activated FGFR2c short homodimer bound to FGF = complex of 2 p-8Y-FGFR2-5, HS, 2 FGFR2c-binding FGFs
  p-8Y-FGFR2-5: with O4'-phospho-L-tyrosine at 464, O4'-phospho-L-tyrosine at 584, O4'-phospho-L-tyrosine at 586, O4'-phospho-L-tyrosine at 654, O4'-phospho-L-tyrosine at 655, O4'-phospho-L-tyrosine at 731, O4'-phospho-L-tyrosine at 767, O4'-phospho-L-tyrosine at 777
  Activated FGFR3:p-FRS2:GRB2:GAB1:PI3K = complex of Activated FGFR3:p-FRS2:GRB2:GAB1:PIK3R1, PIK3CA
  Activated FGFR3:p-FRS2:GRB2:GAB1:PIK3R1 = complex of Activated FGFR3:p-FRS2, GRB2:GAB1:PIK3R1
  Activated FGFR3:p-FRS2 = complex of Activated FGFR3, p-6Y-FRS2(1-508)
  Activated FGFR3 = any of Activated FGFR3b homodimer, Activated FGFR3c homodimer
  Activated FGFR3b homodimer = complex of 2 FGFR3b-binding FGFs, HS, 2 p-6Y-FGFR3b
  FGFR3b-binding FGFs = any of FGF1, FGF8-1, FGF9, FGF17-1, FGF18, FGF20
  p-6Y-FGFR3b: with O4'-phospho-L-tyrosine at 579, O4'-phospho-L-tyrosine at 649, O4'-phospho-L-tyrosine at 650, O4'-phospho-L-tyrosine at 726, O4'-phospho-L-tyrosine at 762, O4'-phospho-L-tyrosine at 772
  Activated FGFR3c homodimer = complex of 2 FGFR3c-binding FGFs, HS, 2 p-6Y-FGFR3c
  FGFR3c-binding FGFs = any of FGF1, FGF2(143-288), FGF4, FGF5-1, FGF8-1, FGF9, FGF16, FGF17-1, FGF18, FGF20, GalNAc-T178-FGF23(25-251)
  p-6Y-FGFR3c: with O4'-phospho-L-tyrosine at 577, O4'-phospho-L-tyrosine at 647, O4'-phospho-L-tyrosine at 648, O4'-phospho-L-tyrosine at 724, O4'-phospho-L-tyrosine at 760, O4'-phospho-L-tyrosine at 770
  Activated FGFR4:p-FRS2:GRB2:GAB1:PI3K = complex of Activated FGFR4:p-FRS2:GRB2:GAB1:PIK3R1, PIK3CA
  Activated FGFR4:p-FRS2:GRB2:GAB1:PIK3R1 = complex of GRB2:GAB1:PIK3R1, Activated FGFR4:p-FRS2
  Activated FGFR4:p-FRS2 = complex of p-6Y-FRS2(1-508), Activated FGFR4
  Activated FGFR4 = any of Activated FGFR4 homodimer, Activated FGFR4 bound to FGF19:BetaKlotho
  Activated FGFR4 homodimer = complex of 2 FGFR4-binding FGFs, 2 p-5Y-FGFR4, HS
  FGFR4-binding FGFs = any of FGF1, FGF2(143-288), FGF4, FGF6, FGF8-1, FGF9, FGF16, FGF17-1, FGF18, FGF19, FGF20, GalNAc-T178-FGF23(25-251)
  p-5Y-FGFR4: with O4'-phospho-L-tyrosine at 643, O4'-phospho-L-tyrosine at 642, O4'-phospho-L-tyrosine at 719, O4'-phospho-L-tyrosine at 754, O4'-phospho-L-tyrosine at 764
  Activated FGFR4 bound to FGF19:BetaKlotho = complex of 2 KLB, 2 FGF19, 2 p-5Y-FGFR4
  Activated FGFR1:p-FRS2:p-PTPN11:GRB2:GAB1:PI3K = complex of Activated FGFR:p-FRS2:p-PTPN11:GRB2:GAB1:PIK3R1, PIK3CA
  Activated FGFR:p-FRS2:p-PTPN11:GRB2:GAB1:PIK3R1 = complex of GRB2:GAB1:PIK3R1, Activated FGFR1:p-FRS2:p-PTPN11
  Activated FGFR1:p-FRS2:p-PTPN11 = complex of Activated FGFR1:p-FRS2, p-Y542,Y580-PTPN11
  p-Y542,Y580-PTPN11: with O4'-phospho-L-tyrosine at 542, O4'-phospho-L-tyrosine at 580
  Activated FGFR2:p-FRS2:p-PTPN11:GRB2:GAB1:PI3K = complex of Activated FGFR2:p-FRS2:p-PTPN11:GRB2:GAB1:PIK3R1, PIK3CA
  Activated FGFR2:p-FRS2:p-PTPN11:GRB2:GAB1:PIK3R1 = complex of GRB2:GAB1:PIK3R1, Activated FGFR2:p-FRS2:p-PTPN11
  Activated FGFR2:p-FRS2:p-PTPN11 = complex of Activated FGFR2:p-FRS2, p-Y542,Y580-PTPN11
  Activated FGFR3:p-FRS2:p-PTPN11:GRB2:GAB1:PI3K = complex of PIK3CA, Activated FGFR3:p-FRS2:p-PTPN11:GRB2:GAB1:PIK3R1
  Activated FGFR3:p-FRS2:p-PTPN11:GRB2:GAB1:PIK3R1 = complex of Activated FGFR3:p-FRS2:p-PTPN11, GRB2:GAB1:PIK3R1
  Activated FGFR3:p-FRS2:p-PTPN11 = complex of Activated FGFR3:p-FRS2, p-Y542,Y580-PTPN11
  HGF:p-4Y-MET:p-5Y-GAB1, HGF:p-4Y-MET:GRB2-1:p-5Y-GAB1:PI3K = complex of HGF:p-4Y-MET:p-5Y-GAB1, HGF:p-4Y-MET:GRB2-1:p-5Y-GAB1, PIK3CA:PIK3R1
  HGF:p-4Y-MET:p-5Y-GAB1, HGF:p-4Y-MET:GRB2-1:p-5Y-GAB1 = any of HGF:p-4Y-MET dimer:GRB2-1:p-5Y-GAB1, HGF:p-4Y-MET dimer:p-5Y-GAB1
  HGF:p-4Y-MET dimer:GRB2-1:p-5Y-GAB1 = complex of GRB2-1, HGF:p-4Y-MET dimer, p-5Y-GAB1
  HGF:p-4Y-MET dimer = complex of 2 HGF dimer:p-4Y-MET
  HGF dimer:p-4Y-MET = complex of p-4Y-MET {O4'-phospho-L-tyrosine at 1234, O4'-phospho-L-tyrosine at 1235, O4'-phospho-L-tyrosine at 1349, O4'-phospho-L-tyrosine at 1356}, HGF dimer
  HGF dimer = complex of HGF(495-728), HGF(32-494)
  HGF:p-4Y-MET dimer:p-5Y-GAB1 = complex of HGF:p-4Y-MET dimer, p-5Y-GAB1
  ESRs:STRN:ESTG:MyrG-pY419 SRC:PI3K alpha = complex of ESRs:STRN:ESTG:MyrG-pY419-SRC, PI3K alpha
  ESRs:STRN:ESTG:MyrG-pY419-SRC = complex of MyrG-p-Y419-SRC, ESRs:STRN:ESTG
  MyrG-p-Y419-SRC: with N-myristoylglycine at 2, O4'-phospho-L-tyrosine at 419
  ESRs:STRN:ESTG = complex of 2 ESRs, 2 ESTG, 2 STRN
  ESRs = any of ESR1, ESR2, ER36 (ESR1)
  ESTG = estrogen
  RAC1:GTP,RAC2:GTP,RHOG:GTP:PI3K alpha = complex of PI3K alpha, RAC1:GTP,RAC2:GTP,RHOG:GTP
  RAC1:GTP,RAC2:GTP,RHOG:GTP = any of RAC1:GTP, RAC2:GTP, RHOG:GTP
  RAC1:GTP = complex of GTP, RAC1
  RAC2:GTP = complex of Rac2, GTP
  RHOG:GTP = complex of GTP, RHOG
  Active FLT3:GRB2:p-Y GAB2:PI3K = complex of Active FLT3:GRB2:p-Y-GAB2:PIK3R1, PIK3CA
  Active FLT3:GRB2:p-Y-GAB2:PIK3R1 = complex of PIK3R1, Active FLT3:GRB2:p-Y-GAB2
  Active FLT3:GRB2:p-Y-GAB2 = complex of p-Y-GAB2, Active FLT3: GRB2
  p-Y-GAB2: with O4'-phospho-L-tyrosine
  Active FLT3: GRB2 = complex of GRB2-1, Active FLT3
  Active FLT3 = complex of 2 Autophosphorylated FLT3, FLT3LG dimer
  Autophosphorylated FLT3: with O4'-phospho-L-tyrosine at 589, O4'-phospho-L-tyrosine at 591, O4'-phospho-L-tyrosine at 599, O4'-phospho-L-tyrosine at 768, O4'-phospho-L-tyrosine at 955, O4'-phospho-L-tyrosine at 969
  FLT3LG dimer = complex of 2 FLT3LG
  BDNF,NTF4:p-5Y-NTRK2:GRB2:GAB1:PIK3CA:PIK3R1 = complex of GRB2:GAB1, BDNF,NTF4:p-5Y-NTRK2, PIK3CA:PIK3R1
  BDNF,NTF4:p-5Y-NTRK2 = any of BDNF:p-5Y-NTRK2 homodimer, NT-4:p-5Y-TRKB homodimer
  BDNF:p-5Y-NTRK2 homodimer = complex of p-5Y-NTRK2, BDNF:p-5Y-TRKB
  p-5Y-NTRK2: with O4'-phospho-L-tyrosine at 516, O4'-phospho-L-tyrosine at 702, O4'-phospho-L-tyrosine at 706, O4'-phospho-L-tyrosine at 707, O4'-phospho-L-tyrosine at 817
  BDNF:p-5Y-TRKB = complex of p-5Y-NTRK2, BDNF homodimer
  BDNF homodimer = complex of 2 BDNF
  NT-4:p-5Y-TRKB homodimer = complex of NT-4:p-5Y-TRKB, p-5Y-NTRK2
  NT-4:p-5Y-TRKB = complex of NTF4 homodimer, p-5Y-NTRK2
  NTF4 homodimer = complex of 2 NTF4
  NTF3:p-5Y-NTRK3 homodimer:PI3K = complex of NTF3:p-5Y-NTRK3 homodimer, PIK3CA:PIK3R1
  NTF3:p-5Y-NTRK3 homodimer = complex of NTF3 homodimer, 2 p-5Y-NTRK3
  NTF3 homodimer = complex of 2 NTF3
  p-5Y-NTRK3: with O4'-phospho-L-tyrosine at 516, O4'-phospho-L-tyrosine at 705, O4'-phospho-L-tyrosine at 709, O4'-phospho-L-tyrosine at 710, O4'-phospho-L-tyrosine at 834
  IL33:IL1RL1:IL1RAP-1:MYD88 dimer:IRAK1,IRAK4,TRAF6 = complex of IL33:IL1RL1:IL1RAP-1:MYD88 dimer, IRAK1, IRAK4, TRAF6
  IL33:IL1RL1:IL1RAP-1:MYD88 dimer = complex of IL33:IL1RL1:IL1RAP-1, 2xMYD88
  IL33:IL1RL1:IL1RAP-1 = complex of IL1RAP-1, IL1RL1:IL33
  IL1RL1:IL33 = complex of IL1RL1 (IL33R), IL33
  2xMYD88 = complex of 2 MyD88
PMID: 11353842, 7543144, 10722704, 11520784, 19805105, 10648629, 12660731, 16612002, 21827948, 15059917, 19411071, 1381348, 15863030, 15526160, 8621607, 12670391, 1374684, 9739761, 2466336, 16483568, 9687533
Follows, from another pathway: Recruitment of PI3K to plasma membrane; PI3K binds ICOS; PI3K binds to EGF:EGFR:GRB2:GAB1; Activated FGFR1:p-FRS2:GRB2:GAB1:PI3KR1 binds PIK3CA; Activated FGFR1:p-FRS2:p-PPTN11:GRB2:GAB1:PIK3R1 binds PIK3CA; Activated FGFR2:p-FRS2:GRB2:GAB1:PI3KR1 binds PIK3CA; Activated FGFR2:p-FRS2:p-PPTN11:GRB2:GAB1:PIK3R1 binds PIK3CA; Activated FGFR3:p-FRS2:GRB2:GAB1:PI3KR1 binds PIK3CA; Activated FGFR3:p-FRS2:p-PPTN11:GRB2:GAB1:PIK3R1 binds PIK3CA; Activated FGFR4:p-FRS2:GRB2:GAB1:PI3KR1 binds PIK3CA; Activated FGFR4:p-FRS2:p-PPTN11:GRB2:GAB1:PIK3R1binds PIK3CA; Active IRS recruits PI3K to the plasma membrane and activates it; Activated NTRK2 recruits PI3K; Activated NTRK3 binds PI3K; PI3-kinase binds to the active receptor; Direct recruitment of PI3K to p-KIT; Binding of PI3K to ERBB2:p-ERBB3 heterodimer; Binding of PI3K to p-ERBB2:p-ERBB4 CYT-1 heterodimers; Binding of PI3K to GRB2:GAB1 in complex with phosphorylated heterodimer of ERBB2 and EGFR; Binding of p85 subunit of PI3K (PIK3R1) to p-ERBB4cyt1 homodimers; RAC1,RAC2,RHOG activate PI3K
Leads on, in another pathway, to: PIP3 recruits AKT to the membrane; PIP3 recruits PDPK1 to the membrane; PTEN dephosphorylates PIP3

Step 4. IEX1 recruits ERKs to PP2A
Inputs: PP2A-B56-beta,gamma + IER3 + p-ERK dimer
Outputs: PP2A:IEX1:p-T,Y-ERKs
Takes place in: cytosol
IER3 (IEX-1) recruits both an activated MAPK (MAPK1 (ERK2) or MAPK3 (ERK1)) and the protein phosphatase 2A (PP2A) complex containing regulatory subunits B56-beta (PPP2R5B) or B56-gamma (PPP2R5C), through an interaction with the B56 subunit, forming a tripartite complex (Letourneux et al. 2006, Rocher et al. 2007).
Where:
  PP2A-B56-beta,gamma = complex of PP2A-catalytic subunit C, PP2A-subunit A, PPP2R5B,PPP2R5C
  PP2A-catalytic subunit C = any of PPP2CA, PPP2CB
  PP2A-subunit A = any of PPP2R1A, PPP2R1B
  PPP2R5B,PPP2R5C = any of PPP2R5B, PPP2R5C
  p-ERK dimer = any of phospho-ERK-1 dimer, p-T185,Y187 MAPK1 dimer
  phospho-ERK-1 dimer = complex of 2 p-T202,Y204-MAPK3
  p-T202,Y204-MAPK3: with O-phospho-L-threonine at 202, O4'-phospho-L-tyrosine at 204
  p-T185,Y187 MAPK1 dimer = complex of 2 p-T185,Y187-MAPK1
  p-T185,Y187-MAPK1: with O-phospho-L-threonine at 185, O4'-phospho-L-tyrosine at 187
  PP2A:IEX1:p-T,Y-ERKs = complex of PP2A-B56-beta,gamma, IER3, p-ERK dimer
PMID: 17200115, 16456541
Leads to: step 5

Step 5. MAPKs phosphorylate PP2A
Inputs: PP2A:IEX1:p-T,Y-ERKs + ATP
Outputs: PP2A-A:PP2A-C + IER3 + ADP + p-S-B56-beta,gamma + p-ERK dimer
Takes place in: cytosol
Catalyst: PP2A:IEX1:p-T,Y-ERKs, protein serine/threonine kinase activity (active unit: p-ERK dimer) (EC 2.7.11.-)
Activated MAPK1 (ERK2) or MAPK3 (ERK1), recruited to the PP2A complex through IER3 (IEX-1), phosphorylate the regulatory subunit PPP2R5B (B56-beta) or PPP2R5C (B56-gamma) of the PP2A complex on serine residue S368 or S337, respectively. ERK-mediated phosphorylation of the PP2A regulatory subunits causes dissociation of the PP2A complex and prevents PP2A-mediated dephosphorylation of AKT1 (Letourneux et al. 2006, Rocher et al. 2007).
Where:
  PP2A-A:PP2A-C = complex of PP2A-catalytic subunit C, PP2A-subunit A
  p-S-B56-beta,gamma = any of p-S337-PPP2R5C, p-S368-PPP2R5B
  p-S337-PPP2R5C: with O-phospho-L-serine at 337
  p-S368-PPP2R5B: with O-phospho-L-serine at 368
PMID: 17200115, 16456541

Step 6. Inhibition of PP2A activity by phosphorylation of the catalytic subunit at tyrosine Y307
Inputs: PP2A + ATP
Outputs: ADP + p-Y307-PP2A
Takes place in: cytosol
Catalyst: Activated SRC,LCK,EGFR,INSR [plasma membrane], protein tyrosine kinase activity (EC 2.7.10.2)
Positive regulators: PI5P [plasma membrane] (active unit: PI5P)
SRC family tyrosine kinases, such as SRC and LCK, as well as receptor tyrosine kinases, such as EGFR and insulin receptor, can phosphorylate the catalytic subunit of serine/threonine protein phosphatase PP2A at tyrosine residue Y307. Phosphorylation at Y307 inhibits the catalytic activity of PP2A. Phosphatidylinositol-5-phosphate (PI5P) positively regulates phosphorylation of the catalytic subunit of PP2A at Y307.
Where:
  PP2A = complex of PP2A regulatory subunit B56, PP2A-catalytic subunit C, PP2A-subunit A
  PP2A regulatory subunit B56 = any of PPP2R5A, PPP2R5B, PPP2R5D, PPP2R5C, PPP2R5E
  p-Y307-PP2A = complex of p-Y307-PP2A-catalytic subunit C, PP2A regulatory subunit B56, PP2A-subunit A
  p-Y307-PP2A-catalytic subunit C = any of p-Y307-PPP2CA, p-Y307-PPP2CB
  p-Y307-PPP2CA: with O4'-phospho-L-tyrosine at 307
  p-Y307-PPP2CB: with O4'-phospho-L-tyrosine at 307
  Activated SRC,LCK,EGFR,INSR = any of c-Src {O4'-phospho-L-tyrosine at 419}, EGF:p-6Y-EGFR dimer, Insulin:p-6Y-Insulin receptor, p-Y394-LCK
  EGF:p-6Y-EGFR dimer = complex of 2 EGF:Phospho-EGFR
  EGF:Phospho-EGFR = complex of p-6Y-EGFR, EGF
  Insulin:p-6Y-Insulin receptor = complex of Insulin, p-6Y-insulin receptor
  Insulin = complex of 2xHC-INS(25-54), 4xHC-INS(90-110)
  2xHC-INS(25-54): with L-cystine (cross-link) at 31, L-cystine (cross-link) at 43
  4xHC-INS(90-110): with L-cystine (cross-link) at 95, L-cystine (cross-link) at 109, L-cystine (cross-link) at 96
  p-6Y-insulin receptor = complex of 2 INSR(28-758), 2 p-6Y-INSR(763-1382)
  p-6Y-INSR(763-1382): with O4'-phospho-L-tyrosine at 999, O4'-phospho-L-tyrosine at 1185, O4'-phospho-L-tyrosine at 1189, O4'-phospho-L-tyrosine at 1190, O4'-phospho-L-tyrosine at 1355, O4'-phospho-L-tyrosine at 1361
  p-Y394-LCK: with O4'-phospho-L-tyrosine at 394
PMID: 19576174, 1325671

Step 7. AKT1 dephosphorylation by PP2A-B56-beta,gamma
Inputs: p-T308,S473-AKT1 + 2 H2O
Outputs: 2 Pi + AKT1
Takes place in: cytosol
Catalyst: PP2A-B56-beta,gamma, protein serine/threonine phosphatase activity (EC 3.1.3.16)
Inhibited by: PI5P [plasma membrane] (active unit: PI5P)
The protein phosphatase 2A (PP2A) complex containing a regulatory subunit B56 beta (PPP2R5B) or B56 gamma (PPP2R5C) dephosphorylates activated AKT1 on threonine residue T308 and serine residue S473, thus halting PI3K/AKT signaling (Rocher et al. 2007). Phosphatidylinositol-5-phosphate (PI5P) negatively regulates PP2A-mediated dephosphorylation of AKT1 by promoting, through an unknown mechanism, an inhibitory phosphorylation on tyrosine residue Y307 (Chen et al. 1992) of the catalytic subunit of PP2A (Ramel et al. 2009).
Where:
  p-T308,S473-AKT1: with O-phospho-L-threonine at 308, O-phospho-L-serine at 473
PMID: 17200115, 19576174, 1325671

Participating genes (114): AKT1, AREG, BDNF, BTC, CD19, CD28, CD80, CD86, EGF, EGFR, EPGN, ERBB2, ERBB3, ERBB4, EREG, ESR1, ESR2, FGF1, FGF10, FGF16, FGF17, FGF18, FGF19, FGF2, FGF20, FGF22, FGF23, FGF3, FGF4, FGF5, FGF6, FGF7, FGF8, FGF9, FGFR1, FGFR2, FGFR3, FGFR4, FLT3, FLT3LG, FRS2, FYN, GAB1, GAB2, GRB2, HBEGF, HGF, ICOS, IER3, IL1RAP, IL33, IL33R, INS, INSR, IRAK1, IRAK4, IRS1, IRS2, KIT, KITLG, KL, KLB, LCK, MAPK1, MAPK3, MET, MYD88, NRG1, NRG2, NRG3, NRG4, NTF3, NTF4, NTRK2, NTRK3, PDGFA, PDGFB, PDGFRA, PDGFRB, PIK3AP1, PIK3CA, PIK3CB, PIK3CD, PIK3CG, PIK3R1, PIK3R2, PIK3R3, PIK3R5, PIK3R6, PIP4K2A, PIP4K2B, PIP4K2C, PIP5K1A, PIP5K1B, PIP5K1C, PPP2CA, PPP2CB, PPP2R1A, PPP2R1B, PPP2R5A, PPP2R5B, PPP2R5C, PPP2R5D, PPP2R5E, PTPN11, RAC1, RAC2, RHOG, SRC, STRN, TGFA, TRAF6, TRAT1, VAV1

These steps make up the pathway: PI5P, PP2A and IER3 Regulate PI3K/AKT Signaling
Reactome R-HSA-6811558; GO: regulation of phosphatidylinositol 3-kinase/protein kinase B signal transduction (GO:0051896)

Part of: Negative regulation of the PI3K/AKT network

Phosphatidylinositol-5-phosphate (PI5P) may modulate PI3K/AKT signaling in several ways. PI5P is used as a substrate for production of phosphatidylinositol-4,5-bisphosphate, PI(4,5)P2 (Rameh et al. 1997, Clarke et al. 2008, Clarke et al. 2010, Clarke and Irvine 2013, Clarke et al. 2015), which serves as a substrate for activated PI3K, resulting in the production of PIP3 (Mandelker et al. 2009, Burke et al. 2011). The majority of PI(4,5)P2 in the cell, however, is produced from the phosphatidylinositol-4-phosphate (PI4P) substrate (Zhang et al. 1997, Di Paolo et al. 2002, Oude Weernink et al. 2004, Halstead et al. 2006, Oude Weernink et al. 2007). PIP3 is necessary for the activating phosphorylation of AKT. AKT1 can be deactivated by the protein phosphatase 2A (PP2A) complex that contains a regulatory subunit B56-beta (PPP2R5B) or B56-gamma (PPP2R5C). PI5P inhibits AKT1 dephosphorylation by PP2A through an unknown mechanism (Ramel et al. 2009). Increased PI5P levels correlate with inhibitory phosphorylation(s) of the PP2A complex. MAPK1 (ERK2) and MAPK3 (ERK1) are involved in inhibitory phosphorylation of PP2A, in a process that involves IER3 (IEX-1) (Letourneux et al. 2006, Rocher et al. 2007). It is uncertain, however, whether PI5P is in any way involved in ERK-mediated phosphorylation of PP2A or if it regulates another PP2A kinase.
PMID: 15464023, 19805105, 19576174, 21827948, 25495341, 9211928, 9367159, 23758345, 19896968, 17200115, 17245604, 16456541, 16979564, 18753295, 12422219